Relations of Homo sapiens sepiapterin in HumanCyc, through Pathway Commons
Pathway Commons derived these pairs by rule from the database's reactions. Any PMIDs belong to those reactions, and may not test the pair.

sepiapterin is produced from L-erythro-7,8-dihydrobiopterin.